A biosynthetic gene cluster
Organism: Streptomyces coelicolor A3(2) (NCBI taxon 100226)
Biosynthetic class: NRPS, Type I; PKS
Locus: AL645882.2, positions 6432566-6465258. Evidence linking the locus to the compound: Heterologous expression [doi:10.1016/j.chembiol.2007.11.015]; Enzymatic assays [doi:10.1016/S1074-5521(01)00054-0, doi:10.1016/j.chembiol.2004.11.006, doi:10.1039/b609556a, doi:10.1016/j.chembiol.2007.11.015]; Knock-out studies [doi:10.1016/S1074-5521(01)00054-0, doi:10.1016/j.chembiol.2004.11.006, doi:10.1039/b609556a, doi:10.1016/j.chembiol.2007.11.015]
Annotation: completeness unknown, quality questionable.

Genes, in cluster order
- SCO5877 (CAA16486.1; 350 aa, + strand): transcriptional regulator RedD. predicted role: regulatory
- SCO5878 (CAA16487.1; 982 aa, + strand): polyketide synthase RedX. predicted role: biosynthetic, additional; domain order PKS_KS(Trans-AT-KS) - PKS_KS(Trans-AT-KS)
- SCO5879 (CAA16488.1; 391 aa, + strand): acyl-coa dehydrogenase RedW. predicted role: biosynthetic, additional; domains Acyl-CoA_dh_N, Acyl-CoA_dh_M, Acyl-CoA_dh_1
- SCO5880 (CAA16489.1; 106 aa, + strand): RedY protein
- SCO5881 (CAD55237.1; 217 aa, - strand): response regulator. predicted role: regulatory
- SCO5882 (CAA16173.1; 395 aa, - strand): RedV protein
- SCO5883 (CAA16174.1; 261 aa, - strand): hypothetical protein SC3F7.03c. predicted role: biosynthetic, additional
- SCO5884 (CAA16175.1; 296 aa, - strand): hypothetical protein SC3F7.04c
- SCO5885 (CAA16176.1; 146 aa, - strand): putative membrane protein
- SCO5886 (CAA16177.1; 407 aa, - strand): 3-oxoacyl-[acyl-carrier-protein] synthase II. predicted role: biosynthetic, additional; domain order PKS_KS(Iterative-KS)
- SCO5887 (CAA16178.1; 81 aa, - strand): acyl carrier protein. predicted role: biosynthetic; domain order PP-binding
- SCO5888 (CAA16179.1; 335 aa, + strand): 3-oxoacyl-[acyl-carrier-protein] synthase. predicted role: biosynthetic, additional; domains fabH
- SCO5889 (CAA16180.1; 87 aa, + strand): hypothetical protein SC3F7.09. predicted role: biosynthetic; domain order PP-binding
- SCO5890 (CAA16181.1; 640 aa, + strand): putative 8-amino-7-oxononanoate synthase. predicted role: biosynthetic; domain order PP-binding - PP-binding - Aminotran_1_2
- SCO5891 (CAA16182.1; 532 aa, + strand): putative peptide synthase. predicted role: biosynthetic; domain order AMP-binding
- SCO5892 (CAA16183.1; 2297 aa, + strand): polyketide synthase. predicted role: biosynthetic; domain order CAL_domain - ACP - PKS_KS(Hybrid-KS) - PKS_AT - PP-binding - Aminotran_1_2
- SCO5893 (CAA16184.1; 347 aa, + strand): oxidoreductase. predicted role: biosynthetic, additional; domain order NAD_binding_4
- SCO5894 (CAA16185.1; 280 aa, + strand): thioesterase. predicted role: biosynthetic, additional; domain order Thioesterase
- SCO5895 (CAA16186.1; 362 aa, + strand): putative methyltransferase. predicted role: biosynthetic, additional
- SCO5896 (CAD55238.1; 933 aa, + strand): phosphoenolpyruvate-utilizing enzyme. predicted role: biosynthetic, additional; domains PPDK_N
- SCO5897 (CAA16434.1; 395 aa, + strand): putative oxidase
- SCO5898 (CAA16435.1; 226 aa, + strand): probable membrane protein

References: doi:10.1016/j.chembiol.2007.11.015, doi:10.1016/S1074-5521(01)00054-0, doi:10.1016/j.chembiol.2004.11.006, doi:10.1039/b609556a, doi:10.7164/antibiotics.38.128, doi:10.1007/s00253-012-4237-3, doi:10.1111/j.1462-2920.2011.02665.x, doi:10.1016/j.taap.2007.08.007, doi:10.1021/jm200543y, PMID 38651201, doi:10.1021/ja109164t, doi:10.1021/ja109165f

This cluster makes undecylprodigiosin, Streptorubin B (MIBiG BGC0001063).

Compounds
- undecylprodigiosin: C25H35N3O, 393.2780 Da; SMILES CCCCCCCCCCCC1=CC=C(N1)\C=C1\N=C(C=C1OC)C1=CC=CN1; bioactivity: Antibiotic (antibacterial), Antifungal, Cytotoxicity, Antiparasitic, Other; structure evidence: NMR [doi:10.7164/antibiotics.38.128]; Mass spectrometry [doi:10.7164/antibiotics.38.128]; Other (UV spectroscopy) [doi:10.7164/antibiotics.38.128]; database ids npatlas:NPA09372, pubchem:6438379, npatlas:NPA009372
- Streptorubin B: C25H33N3O, 391.2624 Da; SMILES CCCCC1C(C=C(CCCCCC1)N2)=C2/C=C3C(OC)=CC(C4=CC=CN4)=N/3; bioactivity: Cytotoxicity; structure evidence: NMR [doi:10.1021/ja109164t, doi:10.1016/j.chembiol.2007.11.015]; MS/MS [doi:10.1016/j.chembiol.2007.11.015]; Total synthesis [doi:10.1021/ja109165f]; database ids pubchem:135843468